Enzyme: cathepsin X
EC 3.4.18.1
Class: Hydrolases > Acting on peptide bonds (peptidases) > Cysteine-type carboxypeptidases
Also called: cathepsin B2; cysteine-type carboxypeptidase; cathepsin IV; cathepsin Z; acid carboxypeptidase; lysosomal carboxypeptidase B

Reaction
* Release of C-terminal amino acid residues with broad specificity, but lacks action on C-terminal proline. Shows weak endopeptidase activity

Comment
* Cathepsin X is a lysosomal cysteine peptidase of family C1 (papain family). The pH optimum is dependent on the substrate and is 5.0 for the carboxypeptidase activity. Unstable above pH 7.0. Compound E-64, leupeptin and antipain are inhibitors, but not cystatin C. Cathepsin X is ubiquitously distributed in mammalian tissues. The propeptide is extremely short (38 amino acid residues) and the proenzyme is catalytically active. Human gene locus: 20q13.

Orthologs
* cathepsin X (CTSZ, K08568): human CTSZ

History
* EC 3.4.18.1 created 1981, modified 2000

References
* Nagler DK et al. Human cathepsin X: A cysteine protease with unique carboxypeptidase activity. Biochemistry 38:12648-54 (1999) PMID:10504234
* Nagler DK and Menard R. Human cathepsin X: a novel cysteine protease of the papain family with a very short proregion and unique insertions. FEBS Lett 434:135-9 (1998) PMID:9738465
* Santamaria I et al. Cathepsin Z, a novel human cysteine proteinase with a short propeptide domain and a unique chromosomal location. J Biol Chem 273:16816-23 (1998) PMID:9642240
* McDonald JK and Ellis S. On the substrate specificity of cathepsins B1 and B2 including a new fluorogenic substrate for cathepsin B1. Life Sci 17:1269-76 (1975) PMID:577
* Otto K and Riesenkonig H. Improved purification of cathepsin B1 and cathepsin B2. Biochim Biophys Acta 379:462-75 (1975) PMID:1122298
* Ninjoor V et al. Purification and characterization of rat liver lysosomal cathepsin B2. Biochim Biophys Acta 370:308-21 (1974) PMID:4429705
